# amidinoaspartase
EC 3.5.3.14
Class: Hydrolases > Acting on carbon-nitrogen bonds, other than peptide bonds > In linear amidines
Systematic name: N-amidino-L-aspartate amidinohydrolase
Also called: amidinoaspartic amidinohydrolase

## Reaction
N-amidino-L-aspartate + H2O = L-aspartate + urea

## Reactions in KEGG
N-Amidino-L-aspartate + H2O <=> L-Aspartate + Urea (R00777)

## Substrates
N-amidino-L-aspartate; H2O

## Products
L-aspartate; urea

## Comment
Also acts slowly on N-amidino-L-glutamate.

## History
EC 3.5.3.14 created 1976

## References
Milstien S and Goldman P. Metabolism of guanidinosuccinic acid. I. Characterization of a specific amidino hydrolase from Pseudomonas chlororaphis. J Biol Chem 247:6280-3 (1972) PMID:4651648
